Modulation of BMI1 expression by bTrCP, and its effect on cell proliferation, apoptosis, senescence, and oncogenesis
Chagas disease: Transcriptomic recovery in animal models after transplantation of bone marrow cells. Carlos Medicis Morel. Cell Cycle. 2011 Jun 15;10(12):1892-1896. PMC3233481, F1

Modulation of BMI1 expression by bTrCP, and its effect on cell proliferation, apoptosis, senescence, and oncogenesis. (A) BMI1 inhibits signaling through the IN K4A-ARF tumor suppressor locus through repression of p16 and p19, resulting in loss of p53 and RB cell cycle regulation, inhibition of senescence and reduced apoptosis. (B) Association of BMI1 with bTrCP results in ubiquitination and proteasomal degradation of BMI1, senescence, inhibition of the cell cycle, and increased apoptosis. (C) Mutation of the βTrCP binding binding site of BMI1 results in increased protein stability and biologic activity, leading to increased cell proliferation, reduced senescence and invasiveness. *BMI1 regulates both p19ARF-MDM2-P53 and p16IN K4A-pRB pathways in mouse cells, while it primarily regulates the p16IN K4A-pRB pathway in human cells. The p19ARF- (p14ARF-in human) MDM2-P53 pathway regulation by BMI1 in human cells may be cell type-specific.

Text mining of the figure suggests these Homo sapiens genes: BTRC, CDKN2A, MDM2, TP53, BMI1
